Ubiquitin proteasome pathway

Organism: multiple species (generic pathway)
Source: PANTHER Pathway P00060

Various proteins are covalently modified on lysine side chain residues with the 76 amino acid peptide ubiquitin. This can lead to targeting for degradation by the proteasome machinery or can merely be the basis for regulatory control such as activation of receptor endocytosis.
Medline=14685250
Medline=14723977
Medline=14744430
PMID: 14685250
PMID: 14723977
PMID: 14744430

Steps (the source gives no order; links and order are inferred where one step's product is used by another), forming a cycle whose starting point here is arbitrary:

Step 1: State transition
Reaction: Protein target + E2 -> E2 + Protein target
Compartment: cytosol
Catalyst: E3
Where:
  E2: family of Homo sapiens UBE2B, UBE2C, UBE2G1, UBE2T, UBE2E2, UBE2G2, UBE2NL, UBE2A, UBE2E1, UBE2E3, UBE2V2, UBE2D1, UBE2S, UBE2D3, UBE2D2, UBE2N, UBE2L6, UBE2D4, UBE2K, UBE2L3; Anopheles gambiae 1271594, 1272120; Arabidopsis thaliana UBC18, UEV1C, At2g32790, UBC29, UBC27, UBC7, UBC11, UBC15, UEV1D, UBC10, UBC20, UBC2, UBC14, UBC8, UBC13, UBC36, PEX4; Aspergillus nidulans FGSC A4 ANIA_02761, uvsJ; Batrachochytrium dendrobatidis JAM81 BATDEDRAFT_14888; Bos taurus UBE2S, UBE2D3, UBE2D2, UBE2E3, UBE2K, UBE2G1, UBE2B, UBE2L3, UBE2N, UBE2D1, UBE2C; Branchiostoma floridae LOC118415044, LOC118408472; Caenorhabditis briggsae A0AAE9AEN8, A0AAE9D8V5, A0AAE9IRY1; Caenorhabditis elegans ubc-20, ubc-7, let-70; Candida albicans SC5314 UBC2; Canis lupus familiaris A0A8I3PFH5, UBE2E3, UBE2L3, UBE2B, UBE2C, UBE2K, UBE2S, LOC119876769, UBE2D2; Chlamydomonas reinhardtii CHLRE_05g247600v5; Danio rerio ube2d3, ube2g2, ube2al, ube2na, ube2d1a, ube2nb, ube2b, ube2g1a, ube2a, ube2d1b, ube2d4, ube2l3a, ube2e3, ube2v2, ube2d2; Dictyostelium discoideum pex4; Drosophila melanogaster eff, Ubc6, Ubc84D, Ubc4; Eremothecium gossypii ATCC 10895 AGOS_AER173C; Gallus gallus UBE2A; Ixodes scapularis LOC8052988, Ubc6; Leishmania major LMJF_13_1580, LMJF_35_1300, LMJF_04_0680; Macaca mulatta UBE2V2, LOC714349, UBE2L5, UBE2S, UBE2E3, UBE2D2, UBE2B, UBE2E1, UBE2A, UBE2E2; Monodelphis domestica A0A5F8H9J8, UBE2K, UBE2C, F6QW29, UBE2G1, F6SSD2, A0A5F8GB89, F6SU17, UBE2D2, F6Z480, UBE2N, UBE2A; Mus musculus Ube2d3, Ube2k, Ube2l3, Ube2d2b, Ube2l6, Ube2a, Ube2c, Ube2e2, Ube2g2, Ube2s, Ube2g1, Ube2n, Ube2d1, Ube2v2, Ube2b, Ube2e3, Ube2e1, Ube2d2a; Nematostella vectensis NEMVEDRAFT_v1g137658, NEMVEDRAFT_v1g236730; Neurospora crassa OR74A NCU03623, NCU02289, mus-8; Oryza sativa Japonica Group Os07g0166800, Os05g0460200, UBC5A, Os01g0839700, Os01g0273100, Os01g0925800, A0A0P0W3Z0, UBC5B, Os05g0182500, Os01g0673600, Os09g0297100, A0A0P0V9Q4, Os02g0634800; Pan troglodytes H2Q7D5, UBE2S, UBE2D2, UBE2D1, UBE2G1, UBE2K, UBE2T, UBE2G2, UBE2N, UBE2NL, UBE2B, UBE2E1, UBE2L6, UBE2A; Parastagonospora nodorum SN15 A0A7U2EZZ0, A0A7U2F9Y9; Physcomitrium patens LOC112294474, LOC112291625, LOC112285282, LOC112291738, LOC112287123; Plasmodium falciparum 3D7 PF3D7_0319300, O97241; Rattus norvegicus Ube2v2, Ube2d1, Ube2b, Ube2g1, Ube2n, Ube2c, Ube2s, Ube2d3, Ube2d2b, Ube2k, Ube2a; Saccharomyces cerevisiae S288C UBC4, UBC7, UBC5, UBC1, UBC13; Schizosaccharomyces pombe 972h- ubc15, ubc13, ubc8, pex4, ubc1, ubc7, mms2, rhp6, ubc4, ubc11, ubc14; Sclerotinia sclerotiorum 1980 UF-70 SS1G_11173, SS1G_02922; Trypanosoma brucei brucei TREU927 Tb05.28F8.340; Xenopus tropicalis sowaha, ube2a, ube2l3, ube2d4, ube2b, ube2c
  E3: family of Homo sapiens SMURF1, SMURF2, MDM2, UBE3A, UBA7, WWP2, UBE3C, UBE3B, ITCH, UBE2K, UBA1, WWP1; Arabidopsis thaliana UBC6, UBC4; Bos taurus UBE2K, UBE3C, UBE3B, SMURF2, WWP2, UBE3A, SMURF1, UBA1, MDM2, WWP1, ITCH; Canis lupus familiaris UBE3B, UBE2K, WWP2, WWP1, UBE3A, UBA1, SMURF1; Danio rerio smurf2, smurf1; Gallus gallus UBE3C, SMURF2, SMURF1; Macaca mulatta ITCH, SMURF1, SMURF2, UBE3A, WWP2, MDM2, UBA1, UBA7; Monodelphis domestica UBE3A, WWP2, SMURF1, UBE3C; Mus musculus Wwp2, Ube2k, Ube3c, Ube3b, Nedd4, Smurf1, Itch, Smurf2, Ube3a, Uba1, Wwp1; Neurospora crassa OR74A NCU01225, NCU03947; Ornithorhynchus anatinus SMURF1, SMURF2, UBE3C; Pan troglodytes UBA7, ITCH, UBE3A, SMURF1, UBE3B, MDM2, WWP1, UBE3C, WWP2, SMURF2, UBE2K; Rattus norvegicus Smurf1, Uba1, Nedd4, Ube2k, Wwp2, Itch, Ube3a, Smurf2, Ube3c, Wwp1; Saccharomyces cerevisiae S288C HUL4, HUL5; Schizosaccharomyces pombe 972h- mug30, ptr1, pub2, pub1, pub3; Xenopus tropicalis ube3a
Next: step 5, step 2

Step 2: State transition
Reaction: E1 + E2 -> E1 + E2
Compartment: cytosol
Where:
  E1: family of Homo sapiens UBA7, ATG7, UBA2, UBA6, SAE1, UBA3, UBA1; Arabidopsis thaliana ECR1, UBA1, ATG7, SAE2, SAE1B-2, AXL1, SAE1A, UBA2; Bos taurus UBA6, ATG7, SAE1, UBA1, UBA2; Caenorhabditis elegans rfl-1, uba-1, aos-1; Canis lupus familiaris ATG7, UBA2, UBA3, UBA1; Danio rerio uba1; Drosophila melanogaster Aos1; Gallus gallus UBA3; Leishmania major LMJF_23_0550; Macaca mulatta ATG7, UBA2, UBA6, UBA1, UBA7, UBA3; Monodelphis domestica ATG7, UBA3; Mus musculus Uba2, Uba3, Uba1y, Uba1, Sae1, Atg7; Neurospora crassa OR74A NCU03526; Ornithorhynchus anatinus UBA3; Pan troglodytes UBA7, UBA3, UBA6, UBA2, SAE1; Rattus norvegicus Uba1, Sae1, Uba3, Atg7; Saccharomyces cerevisiae S288C UBA2, UBA1; Schizosaccharomyces pombe 972h- uba2, rad31, uba3, ptr3
Next: step 1, step 3

Step 3: State transition
Reaction: E1 + ubiquitin + ATP -> Complex (ubiquitin/E1) {active} + PPi
Compartment: cytosol
Where:
  Complex (ubiquitin/E1) {active} = complex of E1, ubiquitin
Next: step 4

Step 4: State transition
Reaction: Complex (ubiquitin/E1) {active} -> E1 + AMP
Compartment: cytosol
Next: step 2

Step 5: State transition
Reaction: Protein target + ATP -> ubiquitin + Pi + ADP + (degraded)
Compartment: cytosol
Catalyst: Complex (26S proteasome/19S proteasome)
Where:
  Complex (26S proteasome/19S proteasome) = complex of 26S proteasome, 19S proteasome
  26S proteasome: family of Homo sapiens PSMD7, PSMD2, TREX2, PSMD14, PSMD13, PSMD1, PSMD4; Anopheles gambiae 1281769; Arabidopsis thaliana RPN1A, RPN11, PBE1, BRP1, RPT1A, RPN9A, RPT2B, RPT2A, RPT6B, RPN2A, RPT6A, RPT4A, RPT5B, RPN5B, RPN8A, RPN9B, RPT4B, TIF3F1, RPT3, RPN2B, RPN1B, RPT5A, APP1; Aspergillus nidulans FGSC A4 ANIA_02917; Bos taurus PSMD2, PSMD7, PSMD14, PSMD13, PSMD1; Branchiostoma floridae LOC118431866; Canis lupus familiaris PSMD13, PSMD4, PSMD7, PSMD1; Chlamydomonas reinhardtii CHLRE_14g625400v5; Danio rerio psmd7, psmd14; Drosophila melanogaster Rpn2, Rpn9, Rpt4; Gallus gallus PSMD7, PSMD1, PSMD14; Leishmania major LMJF_19_1120; Macaca mulatta PSMD2, PSMD14, PSMD1; Methanosarcina acetivorans C2A pan; Monodelphis domestica PSMD14, F7EGU4; Mus musculus Psmd4, Psmd2, Psmd13, Psmd1, Psmd14; Nematostella vectensis NEMVEDRAFT_v1g239961; Neurospora crassa OR74A rpn-8, NCU03704, rpn-6, rpt-1; Ornithorhynchus anatinus PSMD14; Oryza sativa Japonica Group Os06g0699900, RPN10, Os06g0607800, Os05g0371200, RPT1A, A0A0P0VG05, TBP1, A0A0P0X5E9, A0A0P0VG57, A0A0P0VX66, A0A0P0V367, RPN7, Os02g0325100, Os03g0214600, Os06g0600100, Os01g0267200, Os02g0600100, Os06g0173100, TBP2; Pan troglodytes PSMD14, PSMD2, PSMD7, HAUS7, PSMD1, PSMD4, PSMD13; Parastagonospora nodorum SN15 A0A7U2HZS5; Physcomitrium patens LOC112289244, LOC112281665, LOC112275332, LOC112276174, LOC112272694, LOC112275221, LOC112293879, LOC112291029, LOC112273695, LOC112277113, LOC112291708; Plasmodium falciparum 3D7 PF3D7_0312300; Rattus norvegicus Psmd2, Psmd1, Psmd4, Psmd14, Psmd13; Saccharomyces cerevisiae S288C RPN1, RPN10, RPN3, RPN12; Schizosaccharomyces pombe 972h- rpn2, rpn3, rpn12, nas2, eif3f, rpn8, rpn6, rpn7, rpn1, rpn10; Sclerotinia sclerotiorum 1980 UF-70 SS1G_01827; Strongylocentrotus purpuratus LOC755057, LOC580426; Xenopus tropicalis psmd7
  19S proteasome: family of Homo sapiens PSMC4; Anopheles gambiae AGAP029916; Arabidopsis thaliana RPT3; Aspergillus nidulans FGSC A4 ANIA_02904; Bos taurus PSMC4; Canis lupus familiaris PSMC4; Danio rerio psmc4; Dictyostelium discoideum psmC4; Dictyostelium purpureum DICPUDRAFT_92867; Macaca mulatta PSMC4; Monodelphis domestica PSMC4; Mus musculus Psmc4; Oryza sativa Japonica Group Os02g0325100; Pan troglodytes PSMC4; Physcomitrium patens LOC112291029, LOC112291708, LOC112275221; Rattus norvegicus Psmc4; Saccharomyces cerevisiae S288C RPT3; Schizosaccharomyces pombe 972h- rpt3; Sclerotinia sclerotiorum 1980 UF-70 SS1G_11803; Trypanosoma brucei brucei TREU927 Tb06.3A7.520

Genes (44): ATG7, ITCH, MDM2, PSMC4, PSMD1, PSMD13, PSMD14, PSMD2, PSMD4, PSMD7, SAE1, SMURF1, SMURF2, TREX2, UBA1, UBA2, UBA3, UBA6, UBA7, UBE2A, UBE2B, UBE2C, UBE2D1, UBE2D2, UBE2D3, UBE2D4, UBE2E1, UBE2E2, UBE2E3, UBE2G1, UBE2G2, UBE2K, UBE2L3, UBE2L6, UBE2N, UBE2NL, UBE2S, UBE2T, UBE2V2, UBE3A, UBE3B, UBE3C, WWP1, WWP2